Regulon: Leu_leader regulon
Species: Erwinia carotovora subsp. atroseptica SCRI1043
Database: RegPrecise 3
Biological process: Branched-chain amino acid biosynthesis
Regulator family: RF00512
Regulog: Leu_leader - Enterobacteriales
Regulator type: RNA regulatory element
Size: 4 genes in 1 operons
Method: comparative genomics reconstruction; positions are relative to the first gene's start codon

Regulated operons:
Operon leuA-leuB-leuC-leuD
  Element: GAGACACGACACTAT... at -195 (score 119.9)
  leuA (ECA3831): 2-isopropylmalate synthase (EC 2.3.3.13)
  leuB (ECA3832): 3-isopropylmalate dehydrogenase (EC 1.1.1.85)
  leuC (ECA3833): 3-isopropylmalate dehydratase large subunit (EC 4.2.1.33)
  leuD (ECA3834): 3-isopropylmalate dehydratase small subunit (EC 4.2.1.33)
